nicotine degradation III (VPP pathway)

Source: MetaCyc pathway diagram

Processes:
1. A + (S)-nicotine + H2O => A(H2) + (S)-6-hydroxynicotine
   catalysed by: nicotine dehydrogenase (NdhA, NdhB, NdhC) (needs or is activated by a [2Fe-2S] iron-sulfur cluster, cytidylyl molybdenum cofactor, FAD) (inhibited by tungstate); nicotine dehydrogenase (NdhA, NdhB)
2. (S)-6-hydroxynicotine + O2 => 6-hydroxy-N-methylmyosmine + hydrogen peroxide
   catalysed by: (S)-6-hydroxynicotine oxidase (needs or is activated by FAD) (inhibited by urea, (R)-6-hydroxynicotine, p-chloromercuriphenylsulfonate, Hg2+, 2'-hydroxynicotine); NctB
3. 6-hydroxy-N-methylmyosmine + H2O => 6-hydroxypseudooxynicotine
4. H2O + 6-hydroxypseudooxynicotine + O2 => hydrogen peroxide + methylamine + 4-(6-hydroxy-pyridin-3-yl)-4-oxobutanal
   catalysed by: 6-hydroxypseudooxynicotine oxidase; 05840
5. NADP+ + H2O + 4-(6-hydroxy-pyridin-3-yl)-4-oxobutanal => NADPH + 2 H+ + 6-hydroxy-3-succinoyl-pyridine
6. 2 NADH + 6-hydroxy-3-succinoyl-pyridine + O2 + 2 H+ => H2O + 2 NAD+ + succinate semialdehyde + 2,5-dihydroxypyridine
   catalysed by: VppD (needs or is activated by FAD) (inhibited by Cd2+, Cu2+, Zn2+); HspA; HspB (needs or is activated by FAD) (inhibited by Cu2+, Zn2+)
7. O2 + 2,5-dihydroxypyridine => N-formylmaleamate + H+
   catalysed by: NicX (needs or is activated by Fe2+); VppE; NicX; 2,5-dihydroxypyridine dioxygenase (needs or is activated by Fe2+) (inhibited by o-phenanthroline, EDTA, N-ethylmaleimide, p-chloromercuribenzoate, cyanate, 2,2'-dipyridyl, hydrogen peroxide)
8. H2O + N-formylmaleamate => H+ + maleamate + formate
   catalysed by: NicD; VppF
9. H2O + maleamate => ammonium + maleate
   catalysed by: NicF; VppG
10. maleate <=> fumarate
   catalysed by: MaiA; VppH; NicE; MaiA (inhibited by deoxycholate, bromoacetate)

Identifier: PWY-7128
